Inflammatory signaling pathway in macrophages
Mechanisms of a Sustained Anti‐inflammatory Drug Response in Alveolar Macrophages Unraveled with Mathematical Modeling. Elin Nyman, et al. CPT Pharmacometrics Syst Pharmacol. 2020 Dec;9(12):707-717. PMC7762867, F1

The inflammatory signaling pathway in macrophages. Lipopolysaccharides (LPS) stimulates TLR4 (Toll‐like receptor 4), which leads to a cascade of signaling events, resulting in the transcription and release of tumor necrosis factor alpha (TNF. The squared box contains both hypotheses for the effect of the anti‐inflammatory drug dexamethasone (Dexa). In hypothesis A, the protein inhibitor of B (IB is synthesized in response to dexa bound to glucocorticoid receptors (GR). IB in turn binds to nuclear factor ‐light‐chain‐enhancer of activated B cells (NF‐B) proteins (RelA and NF‐B1) to inhibit their transcriptional activity. In hypothesis B, there is a direct physical association between activated GR and the NF‐B subunit RelA that reduces the transcriptional activity. p, phosphorylation.

Possible Homo sapiens genes, matched automatically to the figure's text: TLR4, IRAK1, MYD88, NFKB1, RELA, IRAK4, MAL, IRAK2, TRAF6, TNF
